Compound: Plenolin
KEGG compound C09531

Properties
  Formula: C15H20O4
  Exact mass: 264.1362
  Mol weight: 264.32

Classification
  Phytochemical compounds > Terpenoids > Sesquiterpenoids (C15) > Pseudoguaianolide

Cross-references
  CAS: 34257-95-9
  PubChem: 11722
  KNApSAcK: C00003352
  NIKKAJI: J18.396B
